A drug group

Class:
Antibacterial
DG01710  beta-Lactam antibiotic

Name of this drug group: Sanfetrinem
KEGG drug group DG01812

Members:
D05797  Sanfetrinem cilexetil (USAN)
D05798  Sanfetrinem sodium (USAN)
